Category: intracellular (part 1 of 5)
Organism: Homo sapiens
Source: OmniPath, locational category of intercellular communication

Members (17267):
, 113, 2, A1BG, A1CF, A2M, A3GALT2, A4GALT, A4GNT, AAAS, AACS, AADAC, AADAT, AAGAB, AAK1, AAMDC, AAMP, AANAT, AAR2, AARD, AARS1, AARS2, AARSD1, AASDH, AASDHPPT, AASS, AATF, AATK, ABAT, ABCA1, ABCA10, ABCA12, ABCA13, ABCA2, ABCA3, ABCA4, ABCA5, ABCA6, ABCA7, ABCA8, ABCA9, ABCB1, ABCB10, ABCB11, ABCB4, ABCB6, ABCB7, ABCB8, ABCB9, ABCC1
ABCC10, ABCC11, ABCC12, ABCC2, ABCC3, ABCC4, ABCC5, ABCC6, ABCC8, ABCC9, ABCD1, ABCD2, ABCD3, ABCD4, ABCE1, ABCF1, ABCF2, ABCF3, ABCG1, ABCG2, ABCG4, ABCG5, ABCG8, ABHD10, ABHD11, ABHD12, ABHD12B, ABHD13, ABHD14A, ABHD14B, ABHD15, ABHD16B, ABHD17A, ABHD17B, ABHD17C, ABHD18, ABHD2, ABHD3, ABHD4, ABHD5, ABHD6, ABHD8, ABI1, ABI2, ABI3, ABI3BP, ABITRAM, ABL1, ABL2, ABLIM1
ABLIM2, ABLIM3, ABO, ABR, ABRA, ABRACL, ABRAXAS1, ABRAXAS2, ABT1, ABTB1, ABTB2, ABTB3, ACAA1, ACAA2, ACACA, ACACB, ACAD10, ACAD11, ACAD8, ACAD9, ACADL, ACADM, ACADS, ACADSB, ACADVL, ACAN, ACAP1, ACAP2, ACAP3, ACAT1, ACAT2, ACBD3, ACBD4, ACBD5, ACBD6, ACBD7, ACCS, ACD, ACE, ACE2, ACER1, ACER2, ACER3, ACHE, ACIN1, ACKR1, ACKR2, ACKR3, ACKR4, ACLY
ACMSD, ACO1, ACO2, ACOD1, ACOT1, ACOT11, ACOT12, ACOT13, ACOT2, ACOT4, ACOT6, ACOT7, ACOT7L, ACOT8, ACOT9, ACOX1, ACOX2, ACOX3, ACOXL, ACP1, ACP2, ACP3, ACP4, ACP5, ACP6, ACP7, ACR, ACRBP, ACRV1, ACSBG1, ACSBG2, ACSF2, ACSF3, ACSL1, ACSL3, ACSL4, ACSL5, ACSL6, ACSM1, ACSM2A, ACSM2B, ACSM3, ACSM4, ACSM5, ACSM6, ACSS1, ACSS2, ACSS3, ACTA1, ACTA2
ACTB, ACTBL2, ACTC1, ACTG1, ACTG2, ACTL10, ACTL6A, ACTL6B, ACTL7A, ACTL7B, ACTL8, ACTL9, ACTMAP, ACTN1, ACTN2, ACTN3, ACTN4, ACTR10, ACTR1A, ACTR1B, ACTR2, ACTR3, ACTR3B, ACTR3C, ACTR5, ACTR6, ACTR8, ACTRT1, ACTRT2, ACTRT3, ACVR1, ACVR1B, ACVR2A, ACVR2B, ACVRL1, ACY1, ACY3, ACYP1, ACYP2, ADA, ADA2, ADAD1, ADAD2, ADAM10, ADAM11, ADAM12, ADAM15, ADAM17, ADAM18, ADAM19
ADAM2, ADAM22, ADAM28, ADAM30, ADAM32, ADAM33, ADAM8, ADAM9, ADAMTS1, ADAMTS12, ADAMTS13, ADAMTS17, ADAMTS2, ADAMTS3, ADAMTS4, ADAMTS5, ADAMTS7, ADAMTS9, ADAMTSL1, ADAMTSL2, ADAMTSL3, ADAMTSL4, ADAP1, ADAP2, ADAR, ADARB1, ADARB2, ADAT1, ADAT2, ADAT3, ADCK1, ADCK2, ADCK5, ADCY1, ADCY10, ADCY2, ADCY3, ADCY4, ADCY5, ADCY6, ADCY7, ADCY8, ADCY9, ADCYAP1, ADCYAP1R1, ADD1, ADD2, ADD3, ADGRA2, ADGRA3
ADGRB1, ADGRB2, ADGRB3, ADGRD1, ADGRE2, ADGRE3, ADGRE5, ADGRF1, ADGRF5, ADGRG1, ADGRG2, ADGRG3, ADGRG5, ADGRG6, ADGRL4, ADGRV1, ADH1A, ADH1B, ADH1C, ADH4, ADH5, ADH6, ADH7, ADHFE1, ADI1, ADIG, ADIPOQ, ADIPOR1, ADIPOR2, ADIRF, ADISSP, ADK, ADM, ADNP, ADNP2, ADO, ADORA1, ADORA2A, ADORA2B, ADPGK, ADPRH, ADPRHL1, ADPRM, ADPRS, ADRA1A, ADRA1B, ADRA1D, ADRA2A, ADRA2B, ADRA2C
ADRB1, ADRB2, ADRB3, ADRM1, ADSL, ADSS1, ADSS2, ADTRP, AEBP1, AEBP2, AEN, AFAP1, AFAP1L1, AFAP1L2, AFDN, AFF1, AFF2, AFF3, AFF4, AFG1L, AFG2A, AFG2B, AFG3L2, AFMID, AFP, AFTPH, AGA, AGAP1, AGAP11, AGAP2, AGAP3, AGAP4, AGAP5, AGAP7P, AGBL1, AGBL2, AGBL3, AGBL4, AGBL5, AGER, AGFG1, AGFG2, AGGF1, AGK, AGL, AGMAT, AGMO, AGO1, AGO2, AGO3
AGO4, AGPAT1, AGPAT2, AGPAT3, AGPAT4, AGPAT5, AGPS, AGR2, AGR3, AGRN, AGRP, AGT, AGTPBP1, AGTR1, AGTR2, AGTRAP, AGXT, AGXT2, AHCTF1, AHCY, AHCYL1, AHCYL2, AHDC1, AHI1, AHNAK, AHNAK2, AHR, AHRR, AHSA1, AHSA2P, AHSG, AHSP, AICDA, AIDA, AIF1, AIF1L, AIFM1, AIFM2, AIFM3, AIG1, AIM2, AIMP1, AIMP2, AIP, AIPL1, AIRE, AIRIM, AJUBA, AK1, AK2
AK3, AK4, AK5, AK6, AK7, AK8, AK9, AKAIN1, AKAP1, AKAP10, AKAP11, AKAP12, AKAP13, AKAP14, AKAP17A, AKAP3, AKAP4, AKAP5, AKAP6, AKAP7, AKAP8, AKAP8L, AKAP9, AKIP1, AKIRIN1, AKIRIN2, AKNA, AKNAD1, AKR1A1, AKR1B1, AKR1B10, AKR1B15, AKR1C1, AKR1C2, AKR1C3, AKR1C4, AKR1C8, AKR1D1, AKR1E2, AKR7A2, AKR7A3, AKR7L, AKT1, AKT1S1, AKT2, AKT3, AKTIP, ALAD, ALAS1, ALAS2
ALB, ALCAM, ALDH16A1, ALDH18A1, ALDH1A1, ALDH1A2, ALDH1A3, ALDH1B1, ALDH1L1, ALDH1L2, ALDH2, ALDH3A1, ALDH3A2, ALDH3B1, ALDH3B2, ALDH4A1, ALDH5A1, ALDH6A1, ALDH7A1, ALDH8A1, ALDH9A1, ALDOA, ALDOB, ALDOC, ALG1, ALG10, ALG10B, ALG11, ALG12, ALG13, ALG14, ALG1L2, ALG2, ALG3, ALG5, ALG6, ALG8, ALG9, ALK, ALKAL1, ALKAL2, ALKBH1, ALKBH2, ALKBH3, ALKBH4, ALKBH5, ALKBH6, ALKBH7, ALKBH8, ALLC
ALMS1, ALOX12, ALOX12B, ALOX15, ALOX15B, ALOX5, ALOX5AP, ALOXE3, ALPK1, ALPK3, ALPL, ALS2, ALS2CL, ALX1, ALX3, ALX4, ALYREF, AMACR, AMBN, AMBP, AMBRA1, AMD1, AMDHD1, AMDHD2, AMELX, AMER1, AMER2, AMER3, AMFR, AMH, AMHR2, AMIGO1, AMIGO2, AMMECR1, AMMECR1L, AMN, AMOT, AMOTL1, AMOTL2, AMPD1, AMPD2, AMPD3, AMPH, AMT, AMTN, AMY2B, AMZ1, AMZ2, ANAPC1, ANAPC10
ANAPC11, ANAPC13, ANAPC15, ANAPC16, ANAPC2, ANAPC4, ANAPC5, ANAPC7, ANG, ANGEL1, ANGEL2, ANGPT1, ANGPTL3, ANGPTL4, ANGPTL6, ANGPTL8, ANHX, ANK1, ANK2, ANK3, ANKAR, ANKDD1A, ANKEF1, ANKFN1, ANKFY1, ANKH, ANKHD1, ANKIB1, ANKK1, ANKLE1, ANKLE2, ANKMY1, ANKMY2, ANKRA2, ANKRD1, ANKRD10, ANKRD11, ANKRD12, ANKRD13A, ANKRD13B, ANKRD13C, ANKRD13C-DT, ANKRD13D, ANKRD16, ANKRD17, ANKRD18A, ANKRD2, ANKRD20A1, ANKRD20A12P, ANKRD22
ANKRD23, ANKRD24, ANKRD26, ANKRD26P1, ANKRD27, ANKRD28, ANKRD29, ANKRD30A, ANKRD30B, ANKRD31, ANKRD33, ANKRD33B, ANKRD34A, ANKRD34B, ANKRD34C, ANKRD35, ANKRD36B, ANKRD36BP1, ANKRD37, ANKRD39, ANKRD40, ANKRD40CL, ANKRD42, ANKRD44, ANKRD45, ANKRD46, ANKRD49, ANKRD50, ANKRD52, ANKRD53, ANKRD54, ANKRD55, ANKRD6, ANKRD61, ANKRD65, ANKRD7, ANKRD9, ANKS1A, ANKS1B, ANKS3, ANKS4B, ANKS6, ANKZF1, ANLN, ANO1, ANO10, ANO2, ANO5, ANO6, ANO7
ANO8, ANO9, ANP32A, ANP32B, ANP32CP, ANP32E, ANPEP, ANTKMT, ANTXR1, ANTXR2, ANXA1, ANXA10, ANXA11, ANXA13, ANXA2, ANXA2P2, ANXA2R, ANXA3, ANXA4, ANXA5, ANXA6, ANXA7, ANXA8, ANXA8L1, ANXA9, AOAH, AOC1, AOC2, AOC3, AOPEP, AOX1, AP1AR, AP1B1, AP1G1, AP1G2, AP1M1, AP1M2, AP1S1, AP1S2, AP1S3, AP2A1, AP2A2, AP2B1, AP2M1, AP2S1, AP3B1, AP3B2, AP3D1, AP3M1, AP3M2
AP3S1, AP3S2, AP4B1, AP4E1, AP4M1, AP4S1, AP5B1, AP5M1, AP5S1, AP5Z1, APAF1, APBA1, APBA2, APBA3, APBB1, APBB1IP, APBB2, APBB3, APC, APC2, APCDD1, APCDD1L, APCS, APEH, APELA, APEX1, APEX2, APH1A, APH1B, API5, APIP, APLF, APLN, APLNR, APLP1, APLP2, APOA1, APOA2, APOA4, APOA5, APOB, APOBEC1, APOBEC2, APOBEC3A, APOBEC3B, APOBEC3C, APOBEC3D, APOBEC3F, APOBEC3G, APOBEC3H
APOBR, APOC1, APOC2, APOC3, APOC4, APOD, APOE, APOH, APOL1, APOL2, APOL3, APOL4, APOL5, APOL6, APOLD1, APOM, APOO, APOOL, APP, APPBP2, APPL1, APPL2, APRT, APTX, AQP1, AQP10, AQP11, AQP12A, AQP12B, AQP2, AQP3, AQP4, AQP5, AQP6, AQP7, AQP8, AQP9, AQR, AR, ARAF, ARAP1, ARAP2, ARAP3, ARB2A, ARB2BP, ARC, ARCN1, AREG, AREL1, ARF1
ARF3, ARF4, ARF5, ARF6, ARFGAP1, ARFGAP2, ARFGAP3, ARFGEF1, ARFGEF2, ARFGEF3, ARFIP1, ARFIP2, ARFRP1, ARG1, ARG2, ARGFX, ARGLU1, ARHGAP1, ARHGAP10, ARHGAP11A, ARHGAP11B, ARHGAP12, ARHGAP15, ARHGAP17, ARHGAP18, ARHGAP19, ARHGAP20, ARHGAP21, ARHGAP22, ARHGAP23, ARHGAP24, ARHGAP25, ARHGAP26, ARHGAP27, ARHGAP28, ARHGAP29, ARHGAP30, ARHGAP31, ARHGAP32, ARHGAP33, ARHGAP35, ARHGAP36, ARHGAP39, ARHGAP4, ARHGAP40, ARHGAP42, ARHGAP44, ARHGAP45, ARHGAP5, ARHGAP5-AS1
ARHGAP6, ARHGAP8, ARHGAP9, ARHGDIA, ARHGDIB, ARHGDIG, ARHGEF1, ARHGEF10, ARHGEF10L, ARHGEF11, ARHGEF12, ARHGEF15, ARHGEF16, ARHGEF17, ARHGEF18, ARHGEF19, ARHGEF2, ARHGEF25, ARHGEF26, ARHGEF28, ARHGEF3, ARHGEF33, ARHGEF35, ARHGEF37, ARHGEF38, ARHGEF39, ARHGEF4, ARHGEF40, ARHGEF5, ARHGEF6, ARHGEF7, ARHGEF9, ARID1A, ARID1B, ARID2, ARID3A, ARID3B, ARID3C, ARID4A, ARID4B, ARID5A, ARID5B, ARIH1, ARIH2, ARK2C, ARK2N, ARL1, ARL10, ARL11, ARL13A
ARL13B, ARL14, ARL14EP, ARL15, ARL16, ARL17A, ARL2, ARL2BP, ARL3, ARL4A, ARL4C, ARL4D, ARL5A, ARL5B, ARL5C, ARL6, ARL6IP1, ARL6IP4, ARL6IP5, ARL6IP6, ARL8A, ARL8B, ARLN, ARMC1, ARMC10, ARMC12, ARMC2, ARMC5, ARMC6, ARMC7, ARMC8, ARMC9, ARMCX1, ARMCX2, ARMCX3, ARMCX4, ARMCX5, ARMCX6, ARMH1, ARMH3, ARMH4, ARMS2, ARMT1, ARNT, ARNT2, ARPC1A, ARPC1B, ARPC2, ARPC3, ARPC4
ARPC5, ARPC5L, ARPIN, ARPP19, ARPP21, ARR3, ARRB1, ARRB2, ARRDC1, ARRDC1-AS1, ARRDC2, ARRDC3, ARRDC4, ARRDC5, ARSA, ARSB, ARSD, ARSF, ARSG, ARSH, ARSI, ARSJ, ARSK, ARSL, ART1, ART3, ARV1, ARVCF, ARX, AS3MT, ASAH1, ASAH2, ASAH2B, ASAP1, ASAP2, ASAP3, ASB1, ASB10, ASB11, ASB12, ASB13, ASB14, ASB15, ASB16, ASB16-AS1, ASB17, ASB18, ASB2, ASB3, ASB4
ASB5, ASB6, ASB7, ASB8, ASB9, ASCC1, ASCC2, ASCC3, ASCL1, ASCL2, ASCL3, ASCL4, ASCL5, ASDURF, ASF1A, ASF1B, ASGR1, ASGR2, ASH1L, ASH2L, ASIC1, ASIC2, ASIC3, ASIP, ASL, ASMT, ASMTL, ASNS, ASNSD1, ASPA, ASPDH, ASPG, ASPH, ASPM, ASPRV1, ASPSCR1, ASRGL1, ASS1, ASTE1, ASTL, ASTN1, ASTN2, ASXL1, ASXL2, ASXL3, ASZ1, ATAD1, ATAD2, ATAD2B, ATAD3A
ATAD3B, ATAD3C, ATAD5, ATAT1, ATCAY, ATE1, ATF1, ATF2, ATF3, ATF4, ATF5, ATF6, ATF6B, ATF7, ATF7IP, ATF7IP2, ATG10, ATG101, ATG12, ATG13, ATG14, ATG16L1, ATG16L2, ATG2A, ATG2B, ATG3, ATG4A, ATG4B, ATG4C, ATG4D, ATG5, ATG7, ATG9A, ATG9B, ATIC, ATL1, ATL2, ATL3, ATM, ATMIN, ATN1, ATOH1, ATOH7, ATOH8, ATOSA, ATOSB, ATOX1, ATP10A, ATP10B, ATP10D
ATP11A, ATP11B, ATP11C, ATP12A, ATP13A1, ATP13A2, ATP13A3, ATP13A4, ATP13A5, ATP1A1, ATP1A2, ATP1A3, ATP1A4, ATP1B1, ATP1B2, ATP1B3, ATP1B4, ATP23, ATP2A1, ATP2A2, ATP2A3, ATP2B1, ATP2B2, ATP2B3, ATP2B4, ATP2C1, ATP2C2, ATP4A, ATP4B, ATP5F1A, ATP5F1B, ATP5F1C, ATP5F1D, ATP5F1E, ATP5F1EP2, ATP5IF1, ATP5MC1, ATP5MC2, ATP5MC3, ATP5ME, ATP5MF, ATP5MG, ATP5MGL, ATP5MJ, ATP5MK, ATP5PB, ATP5PD, ATP5PF, ATP5PO, ATP6AP1
ATP6AP1L, ATP6AP2, ATP6V0A1, ATP6V0A2, ATP6V0A4, ATP6V0B, ATP6V0C, ATP6V0D1, ATP6V0D2, ATP6V0E1, ATP6V0E2, ATP6V1A, ATP6V1B1, ATP6V1B2, ATP6V1C1, ATP6V1C2, ATP6V1D, ATP6V1E1, ATP6V1E2, ATP6V1F, ATP6V1G1, ATP6V1G2, ATP6V1G3, ATP6V1H, ATP7A, ATP7B, ATP8A1, ATP8A2, ATP8B1, ATP8B2, ATP8B3, ATP8B4, ATP9A, ATP9B, ATPAF1, ATPAF2, ATPSCKMT, ATR, ATRAID, ATRIP, ATRN, ATRNL1, ATRX, ATXN1, ATXN10, ATXN1L, ATXN2, ATXN2L, ATXN3, ATXN3L
ATXN7, ATXN7L1, ATXN7L2, ATXN7L3, ATXN7L3B, ATXN8, ATXN8OS, AUH, AUNIP, AUP1, AURKA, AURKAIP1, AURKB, AURKC, AUTS2, AVEN, AVIL, AVL9, AVP, AVPI1, AVPR1A, AVPR1B, AVPR2, AWAT1, AWAT2, AXDND1, AXIN1, AXIN2, AXL, AZGP1, AZI2, AZIN1, AZIN2, AZU1, B2M, B3GALNT1, B3GALNT2, B3GALT1, B3GALT2, B3GALT4, B3GALT5, B3GALT5-AS1, B3GALT6, B3GALT9, B3GAT1, B3GAT2, B3GAT3, B3GLCT, B3GNT2, B3GNT3
B3GNT4, B3GNT5, B3GNT6, B3GNT7, B3GNT8, B3GNT9, B3GNTL1, B4GALNT1, B4GALNT2, B4GALNT3, B4GALNT4, B4GALT1, B4GALT2, B4GALT3, B4GALT4, B4GALT5, B4GALT6, B4GALT7, B4GAT1, B9D1, B9D2, BAALC, BAAT, BABAM1, BABAM2, BACC1, BACE1, BACE2, BACH1, BACH2, BAD, BAG1, BAG2, BAG3, BAG4, BAG5, BAG6, BAHCC1, BAHD1, BAIAP2, BAIAP2L1, BAIAP2L2, BAIAP3, BAK1, BAMBI, BANF1, BANF2, BANK1, BANP, BAP1
BARD1, BARGIN, BARHL1, BARHL2, BARX1, BARX2, BASP1, BATF, BATF2, BATF3, BAX, BAZ1A, BAZ1B, BAZ2A, BAZ2B, BBC3, BBIP1, BBLN, BBOF1, BBOX1, BBS1, BBS12, BBS2, BBS4, BBS5, BBS7, BBS9, BBX, BCAM, BCAN, BCAP29, BCAP31, BCAR1, BCAR3, BCAS1, BCAS2, BCAS3, BCAS4, BCAT1, BCAT2, BCCIP, BCDIN3D, BCE1, BCHE, BCKDHA, BCKDHB, BCKDK, BCL10, BCL11A, BCL11B
BCL2, BCL2A1, BCL2L1, BCL2L10, BCL2L11, BCL2L12, BCL2L13, BCL2L14, BCL2L15, BCL2L2, BCL3, BCL6, BCL6B, BCL7A, BCL7B, BCL7C, BCL9, BCL9L, BCLAF1, BCLAF3, BCO1, BCO2, BCOR, BCORL1, BCR, BCS1L, BDH1, BDH2, BDKRB1, BDKRB2, BDNF, BDP1, BECN1, BECN2, BEGAIN, BEND2, BEND3, BEND4, BEND5, BEND6, BEND7, BEST1, BET1, BET1L, BEX1, BEX2, BEX3, BEX4, BEX5, BFAR
BFSP1, BFSP2, BGLAP, BGN, BHLHA15, BHLHA9, BHLHE22, BHLHE23, BHLHE40, BHLHE41, BHMT, BHMT2, BICC1, BICD1, BICD2, BICDL1, BICDL2, BICRA, BICRAL, BID, BIK, BIN1, BIN2, BIN3, BIRC2, BIRC3, BIRC5, BIRC6, BIRC7, BIRC8, BIVM, BLCAP, BLID, BLK, BLM, BLMH, BLNK, BLOC1S1, BLOC1S2, BLOC1S3, BLOC1S4, BLOC1S5, BLOC1S6, BLTP1, BLTP2, BLTP3A, BLTP3B, BLVRA, BLVRB, BLZF1
BMAL1, BMAL2, BMERB1, BMF, BMI1, BMP1, BMP10, BMP15, BMP2, BMP2K, BMP4, BMP5, BMP6, BMP7, BMPER, BMPR1A, BMPR1B, BMPR2, BMS1, BMX, BNC1, BNC2, BNIP1, BNIP2, BNIP3, BNIP3L, BNIPL, BOC, BOD1, BOD1L1, BOD1L2, BOK, BOLA1, BOLA2, BOLA3, BOLL, BOP1, BORA, BORCS5, BORCS6, BORCS7, BORCS8, BPGM, BPHL, BPI, BPIFA2, BPIFB2, BPIFB3, BPIFB4, BPNT1
BPNT2, BPTF, BPY2, BRAF, BRAP, BRAT1, BRCA1, BRCA2, BRCC3, BRD1, BRD10, BRD2, BRD3, BRD4, BRD7, BRD8, BRD9, BRDT, BRF1, BRF2, BRI3, BRI3BP, BRICD5, BRINP1, BRINP2, BRINP3, BRIP1, BRIX1, BRK1, BRME1, BRMS1, BRMS1L, BROX, BRPF1, BRPF3, BRSK1, BRSK2, BRWD1, BRWD3, BSCL2, BSDC1, BSG, BSN, BSND, BSPRY, BST1, BST2, BSX, BTAF1, BTBD1
BTBD10, BTBD16, BTBD17, BTBD18, BTBD2, BTBD3, BTBD6, BTBD7, BTBD8, BTBD9, BTC, BTD, BTF3, BTF3L4, BTG1, BTG2, BTG3, BTG4, BTK, BTLA, BTN2A2, BTN3A3, BTRC, BUB1, BUB1B, BUB3, BUD13, BUD23, BUD31, BYSL, BZW1, BZW2, C10orf120, C10orf55, C10orf62, C10orf67, C10orf90, C10orf95, C11orf16, C11orf21, C11orf24, C11orf52, C11orf54, C11orf68, C11orf71, C11orf96, C11orf97, C12orf50, C12orf57, C12orf76
C14orf119, C14orf93, C15orf39, C15orf40, C15orf61, C15orf62, C16orf46, C16orf54, C16orf74, C16orf78, C16orf87, C16orf89, C17orf50, C17orf75, C18orf21, C18orf32, C19orf12, C19orf25, C19orf44, C19orf47, C19orf53, C19orf73, C19orf84, C1D, C1GALT1, C1GALT1C1, C1QBP, C1QL1, C1QL4, C1QTNF1, C1QTNF12, C1QTNF2, C1QTNF3, C1QTNF4, C1QTNF5, C1QTNF6, C1QTNF7, C1QTNF8, C1QTNF9, C1QTNF9B, C1RL, C1S, C1orf105, C1orf115, C1orf122, C1orf159, C1orf174, C1orf198, C1orf21, C1orf210
C1orf216, C1orf226, C1orf43, C1orf50, C1orf52, C1orf53, C1orf54, C1orf74, C1orf87, C1orf94, C20orf141, C20orf173, C20orf203, C20orf96, C21orf58, C22orf23, C22orf31, C22orf39, C2CD2, C2CD2L, C2CD3, C2CD4A, C2CD4B, C2CD4C, C2CD5, C2CD6, C2orf15, C2orf42, C2orf48, C2orf49, C2orf68, C2orf69, C2orf72, C2orf74, C3, C3AR1, C3orf20, C3orf22, C3orf33, C3orf36, C3orf38, C3orf62, C3orf70, C4A, C4B, C4BPA, C4orf17, C4orf33, C4orf46, C5AR1
C5AR2, C5orf22, C5orf24, C5orf34, C5orf46, C6orf118, C6orf120, C6orf132, C6orf136, C6orf141, C6orf15, C6orf163, C6orf47, C6orf62, C6orf89, C7orf25, C8orf17, C8orf33, C8orf34, C8orf48, C8orf74, C8orf76, C8orf82, C9, C9orf152, C9orf40, C9orf43, C9orf50, C9orf72, C9orf78, CA1, CA10, CA11, CA12, CA13, CA2, CA3, CA4, CA5A, CA5B, CA5BP1, CA6, CA7, CA8, CA9, CAAP1, CAB39, CAB39L, CABCOCO1, CABIN1
CABLES1, CABLES2, CABP1, CABP2, CABP4, CABP5, CABP7, CABS1, CABYR, CACFD1, CACHD1, CACNA1A, CACNA1B, CACNA1C, CACNA1D, CACNA1E, CACNA1G, CACNA1H, CACNA1S, CACNA2D1, CACNA2D2, CACNA2D3, CACNA2D4, CACNB1, CACNB2, CACNB3, CACNB4, CACNG2, CACNG3, CACNG4, CACNG7, CACNG8, CACTIN, CACUL1, CACYBP, CAD, CADM3, CADM4, CADPS, CADPS2, CAGE1, CALB1, CALB2, CALCA, CALCOCO1, CALCOCO2, CALCR, CALCRL, CALD1, CALHM1
CALHM3, CALM1, CALM2, CALM3, CALML3, CALML4, CALML5, CALML6, CALN1, CALR, CALR3, CALU, CALY, CAMK1, CAMK1D, CAMK1G, CAMK2A, CAMK2B, CAMK2D, CAMK2G, CAMK2N1, CAMK2N2, CAMK4, CAMKK1, CAMKK2, CAMKMT, CAMKV, CAMLG, CAMP, CAMSAP1, CAMSAP2, CAMSAP3, CAMTA1, CAMTA2, CAND1, CAND2, CANT1, CANX, CAP1, CAP2, CAPG, CAPN1, CAPN10, CAPN11, CAPN12, CAPN13, CAPN14, CAPN15, CAPN2, CAPN3
CAPN5, CAPN6, CAPN7, CAPN8, CAPN9, CAPNS1, CAPNS2, CAPRIN1, CAPRIN2, CAPS, CAPSL, CAPZA1, CAPZA2, CAPZA3, CAPZB, CARD10, CARD11, CARD14, CARD16, CARD17P, CARD18, CARD19, CARD6, CARD8, CARD9, CARF, CARHSP1, CARM1, CARMIL1, CARMIL2, CARMIL3, CARNMT1, CARNS1, CARS1, CARS2, CARTPT, CASC3, CASD1, CASK, CASKIN1, CASKIN2, CASP1, CASP10, CASP12, CASP14, CASP2, CASP3, CASP4, CASP5, CASP6
CASP7, CASP8, CASP8AP2, CASP9, CASQ1, CASQ2, CASR, CASS4, CAST, CASTOR1, CASTOR2, CASTOR3P, CASZ1, CAT, CATIP, CATSPER3, CATSPER4, CATSPERD, CATSPERG, CATSPERZ, CAV1, CAV2, CAV3, CAVIN1, CAVIN2, CAVIN3, CAVIN4, CBARP, CBFA2T2, CBFA2T3, CBFB, CBL, CBLB, CBLC, CBLIF, CBLL1, CBLL2, CBLN3, CBR1, CBR3, CBR4, CBS, CBX1, CBX2, CBX3, CBX4, CBX5, CBX6, CBX7, CBX8
CBY1, CBY2, CC2D1A, CC2D1B, CC2D2A, CCAR1, CCAR2, CCBE1, CCDC102A, CCDC102B, CCDC106, CCDC107, CCDC110, CCDC112, CCDC116, CCDC117, CCDC12, CCDC120, CCDC121, CCDC122, CCDC124, CCDC125, CCDC126, CCDC127, CCDC13, CCDC134, CCDC136, CCDC137, CCDC138, CCDC14, CCDC140, CCDC141, CCDC144A, CCDC144NL, CCDC146, CCDC148, CCDC149, CCDC15, CCDC150, CCDC152, CCDC154, CCDC157, CCDC158, CCDC159, CCDC167, CCDC17, CCDC170, CCDC172, CCDC174, CCDC178
CCDC18, CCDC180, CCDC181, CCDC183, CCDC184, CCDC185, CCDC186, CCDC187, CCDC190, CCDC191, CCDC197, CCDC198, CCDC22, CCDC24, CCDC25, CCDC27, CCDC28A, CCDC28B, CCDC3, CCDC30, CCDC32, CCDC33, CCDC34, CCDC38, CCDC39, CCDC40, CCDC42, CCDC43, CCDC47, CCDC50, CCDC51, CCDC57, CCDC59, CCDC6, CCDC60, CCDC61, CCDC62, CCDC63, CCDC65, CCDC66, CCDC68, CCDC69, CCDC7, CCDC70, CCDC71, CCDC71L, CCDC73, CCDC74A, CCDC74B, CCDC77
CCDC78, CCDC8, CCDC80, CCDC81, CCDC82, CCDC83, CCDC85A, CCDC85B, CCDC85C, CCDC86, CCDC87, CCDC88A, CCDC88B, CCDC88C, CCDC89, CCDC9, CCDC90B, CCDC91, CCDC92, CCDC93, CCDC97, CCDC9B, CCER1, CCHCR1, CCIN, CCKAR, CCL1, CCL11, CCL15, CCL19, CCL2, CCL20, CCL21, CCL3, CCL4, CCL5, CCL7, CCM2, CCM2L, CCN1, CCN2, CCN3, CCN4, CCN5, CCN6, CCNA1, CCNA2, CCNB1, CCNB1IP1, CCNB2
CCNB3, CCNC, CCND1, CCND2, CCND3, CCNDBP1, CCNE1, CCNE2, CCNF, CCNG1, CCNG2, CCNH, CCNI, CCNI2, CCNJ, CCNJL, CCNK, CCNL1, CCNL2, CCNO, CCNP, CCNQ, CCNT1, CCNT2, CCNY, CCNYL1, CCP110, CCPG1, CCR1, CCR10, CCR2, CCR3, CCR4, CCR5, CCR6, CCR7, CCR8, CCR9, CCRL2, CCS, CCSAP, CCSER1, CCSER2, CCT2, CCT3, CCT4, CCT5, CCT6A, CCT6B, CCT7
CCT8, CCT8L1P, CCT8L2, CCZ1, CCZ1B, CD109, CD14, CD151, CD160, CD163, CD163L1, CD164, CD164L2, CD177, CD180, CD19, CD1A, CD1B, CD1C, CD1D, CD1E, CD2, CD200, CD200R1, CD207, CD209, CD22, CD226, CD24, CD247, CD248, CD27, CD274, CD276, CD28, CD2AP, CD2BP2, CD300A, CD300E, CD300LG, CD302, CD320, CD33, CD34, CD36, CD38, CD3D, CD3E, CD3G, CD4
CD40, CD40LG, CD44, CD46, CD47, CD48, CD5, CD52, CD53, CD55, CD58, CD59, CD5L, CD63, CD68, CD69, CD7, CD70, CD72, CD74, CD79A, CD79B, CD80, CD81, CD82, CD83, CD84, CD86, CD8A, CD8B, CD9, CD93, CD96, CD99, CD99L2, CDA, CDADC1, CDAN1, CDC123, CDC14A, CDC14B, CDC14C, CDC16, CDC20, CDC20B, CDC23, CDC25A, CDC25B, CDC25C, CDC26
CDC27, CDC34, CDC37, CDC37L1, CDC40, CDC42, CDC42BPA, CDC42BPB, CDC42BPG, CDC42EP1, CDC42EP2, CDC42EP3, CDC42EP4, CDC42EP5, CDC42SE1, CDC42SE2, CDC45, CDC5L, CDC6, CDC7, CDC73, CDCA2, CDCA3, CDCA4, CDCA5, CDCA7, CDCA7L, CDCA8, CDCP1, CDH1, CDH10, CDH11, CDH12, CDH13, CDH15, CDH17, CDH2, CDH23, CDH24, CDH26, CDH3, CDH4, CDH5, CDH6, CDHR1, CDHR2, CDHR3, CDHR5, CDIN1, CDIP1
CDIPT, CDK1, CDK10, CDK11A, CDK11B, CDK12, CDK13, CDK14, CDK15, CDK16, CDK17, CDK18, CDK19, CDK2, CDK20, CDK2AP1, CDK2AP2, CDK3, CDK4, CDK5, CDK5R1, CDK5R2, CDK5RAP1, CDK5RAP2, CDK5RAP3, CDK6, CDK7, CDK8, CDK9, CDKAL1, CDKL1, CDKL2, CDKL3, CDKL4, CDKL5, CDKN1A, CDKN1B, CDKN1C, CDKN2A, CDKN2AIP, CDKN2AIPNL, CDKN2B, CDKN2C, CDKN2D, CDKN3, CDNF, CDO1, CDON, CDPF1, CDR1
CDR2, CDR2L, CDRT15, CDRT15P3, CDRT4, CDS1, CDS2, CDSN, CDT1, CDV3, CDX1, CDX2, CDX4, CDY1, CDY2A, CDYL, CDYL2, CEACAM1, CEACAM19, CEACAM3, CEACAM6, CEACAM7, CEACAM8, CEBPA, CEBPB, CEBPD, CEBPE, CEBPG, CEBPZ, CEBPZOS, CECR2, CEFIP, CEL, CELA2A, CELA3A, CELA3B, CELF1, CELF2, CELF3, CELF4, CELF5, CELF6, CELSR1, CELSR2, CEMIP, CEMIP2, CEMP1, CENATAC, CEND1, CENPA
CENPB, CENPBD1P, CENPC, CENPE, CENPF, CENPH, CENPI, CENPK, CENPL, CENPM, CENPN, CENPO, CENPP, CENPQ, CENPS, CENPT, CENPU, CENPV, CENPW, CENPX, CEP104, CEP112, CEP120, CEP126, CEP128, CEP131, CEP135, CEP15, CEP152, CEP162, CEP164, CEP170, CEP170B, CEP170P1, CEP19, CEP192, CEP20, CEP250, CEP290, CEP295, CEP295NL, CEP350, CEP41, CEP43, CEP44, CEP55, CEP57, CEP57L1, CEP63, CEP68
CEP70, CEP72, CEP76, CEP78, CEP83, CEP85, CEP85L, CEP89, CEP95, CEP97, CEPT1, CERCAM, CERK, CERKL, CERS1, CERS2, CERS3, CERS4, CERS5, CERS6, CERT1, CES1, CES1P1, CES2, CES3, CES4A, CETN1, CETN2, CETN3, CETP, CFAP100, CFAP107, CFAP119, CFAP126, CFAP141, CFAP144, CFAP144P1, CFAP157, CFAP161, CFAP184, CFAP20, CFAP206, CFAP20DC, CFAP210, CFAP221, CFAP251, CFAP263, CFAP276, CFAP298, CFAP299
CFAP300, CFAP36, CFAP410, CFAP418, CFAP43, CFAP44, CFAP45, CFAP46, CFAP47, CFAP52, CFAP53, CFAP54, CFAP57, CFAP58, CFAP61, CFAP65, CFAP68, CFAP69, CFAP70, CFAP73, CFAP74, CFAP77, CFAP90, CFAP91, CFAP95, CFAP96, CFAP97, CFAP97D1, CFB, CFC1, CFD, CFDP1, CFH, CFHR1, CFHR2, CFHR5, CFL1, CFL2, CFLAR, CFP, CFTR, CGA, CGAS, CGB1, CGB2, CGB7, CGB8, CGGBP1, CGN, CGNL1
CGREF1, CGRRF1, CH25H, CHAC1, CHAC2, CHAD, CHAF1A, CHAF1B, CHAMP1, CHAT, CHCHD1, CHCHD10, CHCHD2, CHCHD2P9, CHCHD3, CHCHD4, CHCHD5, CHCHD6, CHCHD7, CHCT1, CHD1, CHD1L, CHD2, CHD3, CHD4, CHD5, CHD6, CHD7, CHD8, CHD9, CHDH, CHEK1, CHEK2, CHERP, CHFR, CHGA, CHGB, CHI3L1, CHI3L2, CHIA, CHIC1, CHIC2, CHID1, CHIT1, CHKA, CHKB, CHL1, CHLSN, CHM, CHML
CHMP1A, CHMP1B, CHMP2A, CHMP2B, CHMP3, CHMP4A, CHMP4B, CHMP4BP1, CHMP4C, CHMP5, CHMP6, CHMP7, CHN1, CHN2, CHODL, CHORDC1, CHP1, CHP2, CHPF, CHPF2, CHPT1, CHRAC1, CHRDL1, CHRDL2, CHRM1, CHRM2, CHRM3, CHRM4, CHRNA10, CHRNA2, CHRNA3, CHRNA4, CHRNA5, CHRNA7, CHRNA9, CHRNB2, CHRNB3, CHRNB4, CHRND, CHRNE, CHST1, CHST10, CHST11, CHST12, CHST13, CHST14, CHST15, CHST2, CHST3, CHST4
CHST5, CHST6, CHST7, CHST8, CHST9, CHSY1, CHSY3, CHTF18, CHTF8, CHTOP, CHUK, CHURC1, CIAO1, CIAO2A, CIAO2B, CIAO3, CIAPIN1, CIART, CIB1, CIB2, CIB3, CIB4, CIBAR1, CIBAR2, CIC, CIDEA, CIDEB, CIDEC, CIITA, CILK1, CILP, CIMAP1A, CIMAP1B, CIMAP1C, CIMAP1D, CIMAP3, CIMIP1, CIMIP2A, CIMIP2B, CIMIP2C, CIMIP3, CIMIP4, CIMIP6, CINP, CIP2A, CIPC, CIR1, CIRBP, CIROP, CIROZ
CISD1, CISD2, CISD3, CISH, CIT, CITED1, CITED2, CITED4, CIZ1, CKAP2, CKAP2L, CKAP4, CKAP5, CKB, CKLF, CKM, CKMT1A, CKMT2, CKS1B, CKS2, CLASP1, CLASP2, CLASRP, CLBA1, CLC, CLCA1, CLCA2, CLCC1, CLCF1, CLCN1, CLCN2, CLCN3, CLCN4, CLCN5, CLCN6, CLCN7, CLDN1, CLDN10, CLDN11, CLDN12, CLDN14, CLDN15, CLDN16, CLDN17, CLDN18, CLDN19, CLDN2, CLDN20, CLDN22, CLDN3
CLDN4, CLDN5, CLDN6, CLDN7, CLDN8, CLDN9, CLDND1, CLDND2, CLEC10A, CLEC11A, CLEC12A, CLEC16A, CLEC17A, CLEC18A, CLEC18B, CLEC18C, CLEC1B, CLEC2B, CLEC2D, CLEC3B, CLEC4A, CLEC4C, CLEC4D, CLEC4E, CLEC4F, CLEC4M, CLEC5A, CLEC6A, CLEC7A, CLGN, CLHC1, CLIC1, CLIC2, CLIC3, CLIC4, CLIC5, CLIC6, CLINT1, CLIP1, CLIP2, CLIP3, CLIP4, CLK1, CLK2, CLK3, CLK4, CLLU1, CLMN, CLMP, CLN3
CLN5, CLN6, CLN8, CLNK, CLNS1A, CLOCK, CLP1, CLPB, CLPP, CLPTM1, CLPTM1L, CLPX, CLRN1, CLRN2, CLSPN, CLSTN1, CLSTN2, CLSTN3, CLTA, CLTB, CLTC, CLTCL1, CLTRN, CLU, CLUAP1, CLUH, CLUHP3, CLUL1, CLVS1, CLVS2, CLXN, CLYBL, CMA1, CMAHP, CMAS, CMBL, CMC1, CMC2, CMC4, CMIP, CMKLR1, CMKLR2, CMPK1, CMPK2, CMSS1, CMTM1, CMTM3, CMTM4, CMTM5, CMTM6
CMTM8, CMTR1, CMTR2, CMYA5, CNBD2, CNBP, CNDP1, CNDP2, CNEP1R1, CNFN, CNGA1, CNGA2, CNGA4, CNGB1, CNIH1, CNIH2, CNIH3, CNIH4, CNK3/IPCEF1, CNKSR1, CNKSR2, CNKSR3, CNMD, CNN1, CNN2, CNN3, CNNM1, CNNM2, CNNM3, CNNM4, CNOT1, CNOT10, CNOT11, CNOT2, CNOT3, CNOT4, CNOT6, CNOT6L, CNOT7, CNOT8, CNOT9, CNP, CNPPD1, CNPY2, CNPY3, CNPY4, CNR1, CNR2, CNRIP1, CNST
CNTD1, CNTF, CNTFR, CNTLN, CNTN1, CNTN2, CNTN5, CNTNAP1, CNTNAP2, CNTNAP3B, CNTRL, CNTROB, COA1, COA3, COA4, COA5, COA6, COA7, COA8, COASY, COBL, COBLL1, COCH, COG1, COG2, COG3, COG4, COG5, COG6, COG7, COG8, COIL, COL10A1, COL11A1, COL11A2, COL12A1, COL13A1, COL14A1, COL15A1, COL16A1, COL17A1, COL18A1, COL19A1, COL1A1, COL1A2, COL20A1, COL21A1, COL22A1, COL23A1, COL24A1
COL25A1, COL26A1, COL27A1, COL28A1, COL2A1, COL3A1, COL4A1, COL4A2, COL4A3, COL4A4, COL4A5, COL4A6, COL5A1, COL5A2, COL5A3, COL6A1, COL6A2, COL6A3, COL6A5, COL7A1, COL8A1, COL8A2, COL9A1, COL9A2, COL9A3, COLEC10, COLEC11, COLEC12, COLGALT1, COLGALT2, COMMD1, COMMD10, COMMD2, COMMD3, COMMD4, COMMD5, COMMD6, COMMD7, COMMD8, COMMD9, COMT, COMTD1, COP1, COPA, COPB1, COPB2, COPE, COPG1, COPG2, COPRS
COPS2, COPS3, COPS4, COPS5, COPS6, COPS7A, COPS7B, COPS8, COPS9, COPZ1, COPZ2, COQ10A, COQ10B, COQ2, COQ3, COQ4, COQ5, COQ6, COQ7, COQ8A, COQ8B, COQ9, CORIN, CORO1A, CORO1B, CORO1C, CORO2A, CORO2B, CORO6, CORO7, CORT, COTL1, COX10, COX11, COX14, COX15, COX16, COX17, COX18, COX19, COX20, COX4I1, COX4I2, COX5A, COX5B, COX6A1, COX6A2, COX6B1, COX6B2, COX6C
COX7A1, COX7A2, COX7A2L, COX7A2P2, COX7B, COX7B2, COX7C, COX8A, COX8C, CP, CPA2, CPA3, CPA4, CPA5, CPA6, CPAP, CPB1, CPD, CPE, CPEB1, CPEB2, CPEB3, CPEB4, CPED1, CPHXL, CPHXL2, CPLANE1, CPLANE2, CPLX1, CPLX2, CPLX3, CPLX4, CPM, CPN1, CPNE1, CPNE2, CPNE3, CPNE4, CPNE5, CPNE6, CPNE7, CPNE8, CPNE9, CPOX, CPPED1, CPQ, CPS1, CPSF1, CPSF2, CPSF3
CPSF4, CPSF4L, CPSF6, CPSF7, CPT1A, CPT1B, CPT1C, CPT2, CPTP, CPVL, CPZ, CR1, CR1L, CR2, CRABP1, CRABP2, CRACD, CRACR2A, CRACR2B, CRADD, CRAMP1, CRAT, CRB1, CRB2, CRB3, CRBN, CRCP, CRCT1, CREB1, CREB3, CREB3L1, CREB3L2, CREB3L3, CREB3L4, CREB5, CREBBP, CREBL2, CREBRF, CREBZF, CREG1, CREG2, CRELD1, CRELD2, CREM, CRH, CRHBP, CRHR1, CRIP1, CRIP2, CRIP3
CRIPT, CRIPTO, CRISP1, CRISP3, CRISPLD2, CRK, CRKL, CRLF1, CRLF2, CRLF3, CRLS1, CRMP1, CRNKL1, CRNN, CROCC, CROCC2, CROCCP2, CROT, CRP, CRPPA, CRTAC1, CRTAP, CRTC1, CRTC2, CRTC3, CRX, CRY1, CRY2, CRYAA, CRYAB, CRYBA1, CRYBA2, CRYBA4, CRYBB1, CRYBB2, CRYBB3, CRYBG1, CRYBG3, CRYGA, CRYGB, CRYGC, CRYGD, CRYGS, CRYL1, CRYM, CRYZ, CRYZL1, CS, CSAD, CSAG1
CSAG2, CSDC2, CSDE1, CSE1L, CSF1, CSF1R, CSF2, CSF2RA, CSF2RB, CSF3, CSF3R, CSGALNACT1, CSGALNACT2, CSH1, CSH2, CSHL1, CSK, CSKMT, CSMD1, CSN3, CSNK1A1, CSNK1A1L, CSNK1D, CSNK1E, CSNK1G1, CSNK1G2, CSNK1G3, CSNK2A1, CSNK2A2, CSNK2A2IP, CSNK2A3, CSNK2B, CSPG4, CSPG5, CSPP1, CSRNP1, CSRNP2, CSRNP3, CSRP1, CSRP2, CSRP3, CST1, CST11, CST2, CST3, CST4, CST5, CST6, CST7, CST8
CSTA, CSTB, CSTF1, CSTF2, CSTF2T, CSTF3, CSTPP1, CT45A1, CT45A10, CT45A3, CT45A5, CT45A6, CT45A7, CT55, CT83, CTAG1B, CTAG2, CTAGE1, CTAGE15, CTAGE4, CTAGE6, CTAGE8, CTAGE9, CTBP1, CTBP1-DT, CTBP2, CTBS, CTC1, CTCF, CTCFL, CTDNEP1, CTDP1, CTDSP1, CTDSP2, CTDSPL, CTDSPL2, CTF1, CTH, CTHRC1, CTIF, CTLA4, CTNNA1, CTNNA2, CTNNA3, CTNNAL1, CTNNB1, CTNNBIP1, CTNNBL1, CTNND1, CTNND2
CTNS, CTPS1, CTPS2, CTR9, CTSA, CTSB, CTSC, CTSD, CTSE, CTSF, CTSG, CTSH, CTSK, CTSL, CTSL3P, CTSO, CTSS, CTSV, CTSW, CTSZ, CTTN, CTTNBP2, CTTNBP2NL, CTU1, CTU2, CUBN, CUEDC1, CUEDC2, CUL1, CUL2, CUL3, CUL4A, CUL4B, CUL5, CUL7, CUL9, CUSTOS, CUTA, CUTC, CUX1, CUX2, CUZD1, CWC15, CWC22, CWC25, CWC27, CWF19L1, CWF19L2, CWH43, CX3CL1
CX3CR1, CXADR, CXCL1, CXCL12, CXCL13, CXCL14, CXCL16, CXCL17, CXCL5, CXCL8, CXCR1, CXCR2, CXCR3, CXCR4, CXCR5, CXCR6, CXXC1, CXXC4, CXXC5, CXorf38, CYB561, CYB561A3, CYB561D2, CYB5A, CYB5B, CYB5D1, CYB5D2, CYB5R1, CYB5R2, CYB5R3, CYB5R4, CYB5RL, CYBA, CYBB, CYBC1, CYBRD1, CYC1, CYCS, CYFIP1, CYFIP2, CYGB, CYLC1, CYLC2, CYLD, CYP11A1, CYP11B1, CYP11B2, CYP17A1, CYP19A1, CYP1A1